Organism: Homo sapiens
Source: OmniPath curated transcription factor targets

Targets, with the resources that list them (23):
- ADA (adenosine deaminase): CollecTRI, DoRothEA, DoRothEA-A, NFIRegulomeDB, PAZAR; PMID 15677472
- AMH (anti-Mullerian hormone): CollecTRI, DoRothEA, ExTRI, NTNU.Curated, TFactS, TRRUST; PMID 10446911, 10677509, 11097782, 11259267, 11518812, 12732652, 12907682, 15383177 and 2 more
- CCND2 (cyclin D2): CollecTRI, DoRothEA, ExTRI, NTNU.Curated, TRRUST; PMID 18591257, 24416423
- CTNNA3 (catenin alpha 3): CollecTRI, ExTRI, SIGNOR; PMID 15302915, 21598020
- CYP17A1 (cytochrome P450 family 17 subfamily A member 1): CollecTRI, DoRothEA, DoRothEA-A, ExTRI, GEREDB, NFIRegulomeDB, PAZAR, TRRUST; PMID 14988427, 18832096
- DDX25 (DEAD-box helicase 25): KEGG
- ERBB2 (erb-b2 receptor tyrosine kinase 2): CollecTRI, DoRothEA, DoRothEA-A, ExTRI, HTRI, HTRIdb, TRRUST; PMID 19276186
- FABP2 (fatty acid binding protein 2): CollecTRI, DoRothEA, TFactS, TRRUST; PMID 17290010, 22539995
- FCGR2B (Fc gamma receptor IIb): CollecTRI, DoRothEA, TRRUST; PMID 15153544
- FCGR3B (Fc gamma receptor IIIb): CollecTRI, DoRothEA, TRRUST; PMID 15153544
- FGF10 (fibroblast growth factor 10): CollecTRI, DoRothEA, Pavlidis2021, TRRUST; PMID 22303449
- HAMP (hepcidin antimicrobial peptide): CollecTRI, DoRothEA, ExTRI, SIGNOR, TRRUST; PMID 21609320
- HDAC9 (histone deacetylase 9): CollecTRI, DoRothEA, TRRUST; PMID 18332107
- IAPP (islet amyloid polypeptide): CollecTRI, DoRothEA, TRRUST; PMID 17290010
- IL5 (interleukin 5): CollecTRI, CytReg, DoRothEA, DoRothEA-A, ExTRI, HTRI, HTRIdb, TRRUST; PMID 16373364, 7592673, 7791790, 9209438, 9234684
- NOS3 (nitric oxide synthase 3): CollecTRI, DoRothEA, DoRothEA-A, ExTRI, GEREDB, HTRI, HTRIdb, TRRUST; PMID 14555463
- NPPA (natriuretic peptide A): ARACNe-GTEx, CollecTRI, DoRothEA, ExTRI, GEREDB, NTNU.Curated, TFactS, TRRUST; PMID 10075728, 10330176, 11382775, 11994297, 14573514, 15542826, 16603706, 17584735 and 6 more
- NPPB (natriuretic peptide B): CollecTRI, DoRothEA, ExTRI, NTNU.Curated, TRRUST; PMID 11279028, 11862325, 15464586
- SGPL1 (sphingosine-1-phosphate lyase 1): CollecTRI, DoRothEA, TRRUST; PMID 21184844
- SI (sucrase-isomaltase): CollecTRI, DoRothEA, ExTRI, NTNU.Curated, TFactS, TRRUST; PMID 12060663, 22539995
- STAR (steroidogenic acute regulatory protein): CollecTRI, DoRothEA, ExTRI, TFactS, TRRUST; PMID 10364248, 11111087, 15059951, 18653717
- SUMO1 (small ubiquitin like modifier 1): CollecTRI, DoRothEA, TRRUST; PMID 15337742
- TDO2 (tryptophan 2,3-dioxygenase): CollecTRI, ExTRI, SIGNOR; PMID 19003156

Transcription factor: GATA4 (GATA binding protein 4)
